Type: protein
Organism: Homo sapiens

Curated causal relations that act on it:
1. CTSG (Cathepsin G) down-regulates the activity of [this protein] by cleavage at Val458 (QATTVTTvGFMPLST).
  Evidence (PMID 2318847; in vitro): Amino acid sequence analysis led to the conclusion that both neutrophil elastase and cathepsin G cleave HC at Ile66, which does not affect HC activity, and at Val439, near the reactive site Leu444, which inactivates HC.
2. ELANE (Neutrophil elastase) down-regulates the activity of [this protein] by cleavage at Val458 (QATTVTTvGFMPLST).
  Evidence (PMID 2318847; in vitro): Amino acid sequence analysis led to the conclusion that both neutrophil elastase and cathepsin G cleave HC at Ile66, which does not affect HC activity, and at Val439, near the reactive site Leu444, which inactivates HC.

Regulated entity: SERPIND1
Identifier: P05546
Protein name: Heparin cofactor 2